TWNK (Homo sapiens): relations recorded in Comparative Toxicogenomics Database

TWNK is affected by (-)-epigallocatechin 3-gallate [PMID 22079256]; 17beta-estradiol [PMID 23019147]; 2,3,7,8-tetrachlorodibenzodioxine [PMID 20106945, 21632981]; 5-aza-2'-deoxycytidine [PMID 23300844]; Resveratrol [PMID 23557933]; acrolein [PMID 32699268]; aflatoxin B1 [PMID 22100608, 30157460]; all-trans-retinoic acid [PMID 23724009, 33167477]; alpha-pinene [PMID 32699268]; aristolochic acid A [PMID 33212167]; atrazine [PMID 22378314]; benzo[a]pyrene [PMID 27901495]; cisplatin [PMID 23300844]; cylindrospermopsin [PMID 24921660]; dicrotophos [PMID 28302478]; ethyl methanesulfonate [PMID 23649840]; genistein [PMID 23019147]; hydrogen peroxide [PMID 20044591]; melphalan [PMID 22363485]; methyl methanesulfonate [PMID 23649840]; ozone [PMID 32699268]; paracetamol [PMID 22230336, 25704631]; perfluorooctanoic acid [PMID 26879310]; potassium chromate [PMID 22079256]; potassium dichromate [PMID 23718831].
TWNK is affected by sunitinib [PMID 31533062]; volatile organic compound [PMID 32699268].